Relations of Homo sapiens KLHL18 in Comparative Toxicogenomics Database, through Pathway Commons
Gene-to-gene relations here were derived automatically, often by joining two papers through a shared chemical. They need not mean that one gene acts on the other.

KLHL18 has its expression controlled by INS [PMID 28628672]; NOG [PMID 27188386].
KLHL18 is affected by (-)-epigallocatechin 3-gallate [PMID 22079256]; 17beta-estradiol [PMID 22574217, 31614463]; 3-isobutyl-1-methyl-7H-xanthine [PMID 28628672]; 4,4'-sulfonyldiphenol [PMID 28628672]; Lactic Acid [PMID 30851411]; Resveratrol [PMID 23557933]; Zinc deficiency [PMID 18593933]; aflatoxin B1 [PMID 27153756]; aristolochic acid A [PMID 33212167]; belinostat [PMID 27188386]; bisphenol A [PMID 20678512, 25181051, 31601247]; copper(II) oxide [PMID 22077320]; cyclosporin A [PMID 25562108]; cylindrospermopsin [PMID 24921660]; dexamethasone [PMID 28628672]; dorsomorphin [PMID 27188386]; doxorubicin [PMID 29803840]; entinostat [PMID 26272509, 27188386]; folic acid [PMID 21867686]; fulvestrant [PMID 31601247]; genistein [PMID 26865667]; indometacin [PMID 28628672]; potassium chromate [PMID 22079256]; sodium arsenite [PMID 34032870]; valproic acid [PMID 23179753, 25979313].
KLHL18 is affected by vorinostat [PMID 27188386].